Relations of Homo sapiens D-glucopyranuronic acid in HumanCyc, through Pathway Commons
The pairs below are inferred automatically from reactions and complexes. Any citations are for those, not for the pair itself.

D-glucopyranuronic acid is produced from beta-D-glucosiduronic acid; chondroitin sulfate; mycophenolic acid O-acyl-glucuronide(1-).